Reaction: NAD+ + D-Xylose <-> NADH + D-Xylonolactone (SABIO-RK)

Sulfolobus solfataricus: glucose 1-dehydrogenase (EC 1.1.1.47).
  - NAD+ + D-Xylose => NADH + D-Xylonolactone; recombinant; pH 7.5, 70 °C; kcat/Km(D-Xylose) 2.45e+05 M^-1 s^-1, Km(D-Xylose) 0.00025 ± 1e-05 M, concentration(NAD+) 0.01 M, concentration(D-Xylose) 0 to 0.2 M, kcat 61 s^-1, Vmax 0.0015 ± 8.334e-05 katal g^-1